# Rps6kb1

Organism: Mus musculus
Source: iPTMnet
Note: the organism is that of the substrates

Substrates (phosphorylation sites) (2):
- Irs1 (insulin receptor substrate 1): S1097 (SIGNOR); S302 (SIGNOR); S522 (SIGNOR); S632 (SIGNOR); S635 (SIGNOR); S731 (SIGNOR); PMID 15306821, 18498745
- Rps6 (ribosomal protein S6): S235 (SIGNOR); S236 (SIGNOR); PMID 15809305
